Reaction: M_trehalose_keto_mycolate__1_cyclopropanated_rings (MNXM12171) + phosphate (MNXM9) = M_trehalose_keto_mycolate_phosphate_1_cyclopropanated_rings (MNXM12173)
Not balanced or not checked.
Compounds:
- M_trehalose_keto_mycolate__1_cyclopropanated_rings (MNXM12171; seedM:cpd16255)
- phosphate (MNXM9; chebi:43474), HO4P, charge -2, SMILES [H]OP(=O)([O-])[O-]
- M_trehalose_keto_mycolate_phosphate_1_cyclopropanated_rings (MNXM12173; seedM:cpd16274)

The same reaction in each source database:
- ModelSEED: M_trehalose_keto_mycolate_phosphate_1_cyclopropanated_rings = Phosphate + M_trehalose_keto_mycolate__1_cyclopropanated_rings

Names: trehalose-monomycolate-phosphatase; TMMP4; trehalose_monomycolate_phosphatase

Source identifiers: ModelSEED rxn11372
MetaNetX MNXR136648
